Pathway figure: Simplified protein–chemical interaction network generated using STITCH 5
Paper: Immunomodulatory Effects of Phallus indusiatus Extract on Cytokine Responses in PBMCs: Implications for Feline Infectious Peritonitis. Chularat Hlaoperm, et al. Int J Mol Sci. 2026 Feb;27(3). PMC12898788, F11
Automatic matches of the figure's words to Homo sapiens gene names (unchecked): KITLG, KIT, CSF1R, CSF2, CSF3

Caption: Simplified protein–chemical interaction network generated using STITCH 5.0 for Felis catus, integrating P. indusiatus–derived bioactive compounds with inflammatory targets and dexamethasone (positive control). Red arrows indicate predicted inhibitory effects on nitric oxide–associated and pro-inflammatory signaling (e.g., IL-1β and IFN-γ), green arrows denote predicted regulatory associations involving IL-10, and blue arrows represent predicted links to colony-stimulating factors and growth factor–related pathways. Color coding is used to visualize predicted interactions
